Possible Homo sapiens genes, matched automatically to the figure's text: MYD88, TRADD, FADD, SOCS1, NLRP1, SRC, TRAF6, CASP10, CASP8, STAT1, STAT2, IRF9, CASP1, TAB1, BID, IL1B, TRAF3, CASP9, NOD2, TANK, TRAF2, CASP7, CASP3, TBK1, TAB2, TRIP6, TNF, IRF3, IRF7, MAPK6, OAS1, ISG15, MX1, IRF1, CCL8, CCL5, MAVS

Caption: Key signaling pathways modulated by WNV infection. Genes within selected pathways identified in the RNAseq analysis were placed on the map using annotation information from Gene Ontology, KEGG Pathway, Biocarta Pathway, PANTHER and Reactome. Transcriptional regulation in response to WNV in human macrophages is indicated by boxes (black, unchanged; red increase in gene expression; blue for decreased expression). Interactions between WNV proteins and host components are based on previous reports and are shown in grey.
Paper: Identification of Genes Critical for Resistance to Infection by West Nile Virus Using RNA-Seq Analysis. Feng Qian, et al. Viruses. 2013 Jul;5(7):1664-1681. PMC3738954, Figure 4
Pathway figure: Key signaling pathways modulated by WNV infection
